1,3-dipropyl-8-cyclopentylxanthine
Homo sapiens, Comparative Toxicogenomics Database, MeSH C051360

1,3-dipropyl-8-cyclopentylxanthine binds to protein:
- ADORA1, ADORA2B (PMID 21186795)
- ADORA2A (PMID 21210664)

Interactions in context:
- 2-(2-furanyl)-7-(2-(4-(4-(2-methoxyethoxy)phenyl)-1-piperazinyl)ethyl)-7H-pyrazolo(4,3-e)(1,2,4)triazolo(1,5-c)pyrimidine-5-amine inhibits the reaction [1,3-dipropyl-8-cyclopentylxanthine binds to ADORA2A protein] (PMID 21210664)
- istradefylline inhibits the reaction [1,3-dipropyl-8-cyclopentylxanthine binds to ADORA2A protein] (PMID 21210664)
